Left side:
- cortisol: CHEBI:17650; formula C21H30O5, charge 0; SMILES C[C@]12CCC(=O)C=C1CC[C@@H]1[C@@H]2[C@@H](O)C[C@@]2(C)[C@H]1CC[C@]2(O)C(=O)CO
- NADPH [NADPH(4−)]: CHEBI:57783; formula C21H26N7O17P3, charge -4; SMILES NC(=O)C1=CN([C@@H]2O[C@H](COP(=O)([O-])OP(=O)([O-])OC[C@H]3O[C@@H](n4cnc5c(N)ncnc54)[C@H](OP(=O)([O-])[O-])[C@@H]3O)[C@@H](O)[C@H]2O)C=CC1
- H(+) [hydron]: CHEBI:15378; formula H, charge 1; SMILES [H+]
Right side:
- 20beta-dihydrocortisol [20β-dihydrocortisol]: CHEBI:139311; formula C21H32O5, charge 0; SMILES C[C@]12CCC(=O)C=C1CC[C@@H]1[C@@H]2[C@@H](O)C[C@@]2(C)[C@H]1CC[C@]2(O)[C@H](O)CO
- NADP(+) [NADP(3−)]: CHEBI:58349; formula C21H25N7O17P3, charge -3; SMILES NC(=O)c1ccc[n+]([C@@H]2O[C@H](COP(=O)([O-])OP(=O)([O-])OC[C@H]3O[C@@H](n4cnc5c(N)ncnc54)[C@H](OP(=O)([O-])[O-])[C@@H]3O)[C@@H](O)[C@H]2O)c1
Reaction SMILES (left to right): [H][C@@]12CC[C@](O)(C(=O)CO)[C@@]1(C)C[C@H](O)[C@@]1([H])[C@@]2([H])CCC2=CC(=O)CC[C@@]21C.NC(=O)C1=CN([C@@H]2O[C@H](COP(=O)([O-])OP(=O)([O-])OC[C@H]3O[C@@H](N4C=NC5=C4N=CN=C5N)[C@H](OP(=O)([O-])[O-])[C@@H]3O)[C@@H](O)[C@H]2O)C=CC1.[H+]>>[H][C@@]12CC[C@](O)([C@H](O)CO)[C@@]1(C)C[C@H](O)[C@@]1([H])[C@@]2([H])CCC2=CC(=O)CC[C@@]21C.NC(=O)C1=CC=C[N+]([C@@H]2O[C@H](COP(=O)([O-])OP(=O)([O-])OC[C@H]3O[C@@H](N4C=NC5=C4N=CN=C5N)[C@H](OP(=O)([O-])[O-])[C@@H]3O)[C@@H](O)[C@H]2O)=C1
Status: approved, chemically balanced.

Enzymes curated in Swiss-Prot (8 proteins, 8 organisms):
- Homo sapiens (Human): CBR1, Carbonyl reductase [NADPH] 1 (P16152; physiological direction left-to-right; experimental; PMID:28878267)
- Bos taurus (Bovine): CBR1, Carbonyl reductase [NADPH] 1 (Q3SZD7; physiological direction left-to-right; by similarity)
- Macaca fascicularis (Crab-eating macaque) (Cynomolgus monkey): CBR1, Carbonyl reductase [NADPH] 1 (Q8MI29; physiological direction left-to-right; by similarity)
- Mus musculus (Mouse): Cbr1, Carbonyl reductase [NADPH] 1 (P48758; physiological direction left-to-right; by similarity)
- Oryctolagus cuniculus (Rabbit): CBR1, Carbonyl reductase [NADPH] 1 (P47844; physiological direction left-to-right; by similarity)
- Pongo abelii (Sumatran orangutan) (Pongo pygmaeus abelii): CBR1, Carbonyl reductase [NADPH] 1 (Q5RCU5; physiological direction left-to-right; by similarity)
- Rattus norvegicus (Rat): Cbr1, Carbonyl reductase [NADPH] 1 (P47727; physiological direction left-to-right; by similarity)
- Sus scrofa (Pig): CBR1, Carbonyl reductase [NADPH] 1 (Q28960; physiological direction left-to-right; by similarity)

Literature: PMID:28878267

These participants make up RHEA:70215: cortisol + NADPH + H(+) = 20beta-dihydrocortisol + NADP(+)
Gene Ontology function: GO:0004090 carbonyl reductase (NADPH) activity
Specific form of: a secondary alcohol + NADP(+) = a ketone + NADPH + H(+) (RHEA:19257)
